4-hydroxyphenylacetate degradation

Source: MetaCyc pathway diagram

Identifier: 3-HYDROXYPHENYLACETATE-DEGRADATION-PWY

Processes:
1. O2 + FADH2 + (4-hydroxyphenyl)acetate => 3,4-dihydroxyphenylacetate + H2O + FAD + H+
   catalysed by: HpaB
2. O2 + 3,4-dihydroxyphenylacetate => H+ + 2-hydroxy-5-carboxymethylmuconate semialdehyde
   catalysed by: HpaB (inhibited by Cu2+, Zn2+); HpcB
3. H2O + 2-hydroxy-5-carboxymethylmuconate semialdehyde + NAD+ => 2 H+ + NADH + 5-carboxymethyl-2-hydroxymuconate
   catalysed by: HpaE
4. 5-carboxymethyl-2-hydroxymuconate => (3E,5R)-5-carboxy-2-oxohept-3-enedioate
   catalysed by: HpaF
5. H+ + (3E,5R)-5-carboxy-2-oxohept-3-enedioate => CO2 + (4Z)-2-oxohept-4-enedioate
   catalysed by: HpaG
6. H2O + (4Z)-2-oxohept-4-enedioate => (4S)-4-hydroxy-2-oxoheptanedioate
   catalysed by: HpcG
7. (4S)-4-hydroxy-2-oxoheptanedioate => pyruvate + succinate semialdehyde
   catalysed by: HpaI
8. succinate semialdehyde + H2O + NADP+ => 2 H+ + NADPH + succinate
   catalysed by: GabD (inhibited by 3-methylbenzaldehyde); Rv0234c (needs or is activated by Mg2+); succinate-semialdehyde dehydrogenase; GabD; Sad
